Reaction: testosterone + H(+) + O2 + NADPH = NADP(+) + 16beta,17beta-dihydroxyandrost-4-en-3-one + H2O
Mass and charge balanced.

The same reaction in each source database:
- SABIO-RK: H+ + NADPH + O2 + Testosterone = H2O + NADP+ + 16beta-Hydroxytestosterone

Names: cholesterol 24-hydroxylase
EC numbers: 1.14.14.25 (cholesterol 24-hydroxylase)
Source identifiers: SABIO-RK 13213
MetaNetX MNXR131850
